Cnbd2 (MGI:MGI:1918123)
Organism: Mus musculus
Type: Gene Ontology causal activity model

Annotated activities:
- Cnbd2 has cAMP binding [PMID 24339785]
- Cnbd2 acts causally upstream of or within spermatogenesis [PMID 24339785]
Other statements:
- Cnbd2 (located in cytosol (part of spermatid)) [PMID 24339785]
- Cnbd2 (located in cytosol (part of spermatocyte)) [PMID 24339785]